Gene cluster studied by experiment.
Organism: Microbacterium MEC084
Genome: NZ_MYFP02000002.1, 307028-312828
Loci: B5M43_RS04125-B5M43_RS04145 (B5M43_004110-B5M43_004130)
Evidence: recombinant protein expression, enzyme activity assay, liquid chromatography
PMID: 34910566

Genes in order:

B5M43_RS04120, 1-1 (-): Gfo/Idh/MocA family protein
B5M43_RS04125, 1-972 (-): transporter, TC 3.A.1.2.27
B5M43_RS04130, 969-2489 (-): transporter, TC 3.A.1.2.20
B5M43_RS04135, 2482-3672 (-): CAZyme, GH179
B5M43_RS04140, 3761-4897 (-): signal transduction protein, Peripla_BP_1
B5M43_RS04145, 4977-5801 (-): sugar phosphate isomerase/epimerase family protein

Together, these records describe levoglucosan degradation locus of Microbacterium MEC084 (PUL0676).